Reaction: Carbamoyl phosphate + 1,3-Diaminopropane <-> Phosphate + N-Carbamoyl-1,3-diaminopropane (SABIO-RK)

Enterococcus faecalis: putrescine carbamoyltransferase (EC 2.1.3.6), ptcA (Q837U7). Source: Structure and properties of the putrescine carbamoyltransferase of Streptococcus faecalis (PMID 116850).
  - Carbamoyl phosphate + 1,3-Diaminopropane => Phosphate + N-Carbamoyl-1,3-diaminopropane; rate law Michaelis-Menten; pH 7, 37 °C; Km(1,3-Diaminopropane) 0.0029 M, concentration(Carbamoyl phosphate) 1.25e-06 M, Vmax 1.271e-06 mol s^-1 g^-1
Enterococcus faecalis: putrescine carbamoyltransferase (EC 2.1.3.6), ptcA (Q837U7). Source: Putrescine carbamoyltransferase (Streptococcus faecalis) (PMID 6413820).
  - 1,3-Diaminopropane + Carbamoyl phosphate => N-Carbamoyl-1,3-diaminopropane + Phosphate; pH 7, 37 °C; concentration(Carbamoyl phosphate) 0.01 M, concentration(unknown compound) 5 to 10 mg/ml, Km(1,3-Diaminopropane) 0.0029 M